MNXR147682: cystathionine gamma-synthase

Reaction: H(+) (MNXM1) + succinate (MNXM25) + cystathionine (MNXM729662) = L-cysteine (MNXM738068) + O-succinyl-L-homoserine (MNXM820)
Mass and charge balanced.
Compounds:
- H(+) (MNXM1; mnx:PROTON), H, charge 1, SMILES [H+]
- succinate (MNXM25; chebi:30031), C4H4O4, charge -2, SMILES O=C([O-])CCC(=O)[O-]
- cystathionine (MNXM729662; chebi:17755), C7H14N2O4S, charge 0, SMILES NC(CCSCC(N)C(=O)O)C(=O)O
- L-cysteine (MNXM738068; chebi:35235), C3H7NO2S, charge 0, SMILES [NH3+][C@@H](CS)C(=O)[O-]
- O-succinyl-L-homoserine (MNXM820; chebi:57661), C8H12NO6, charge -1, SMILES [NH3+][C@@H](CCOC(=O)CCC(=O)[O-])C(=O)[O-]
EC numbers: 2.5.1.48 (cystathionine gamma-synthase)

The same reaction in each source database:
- KEGG R02508: Cystathionine + Succinate <=> O-Succinyl-L-homoserine + L-Cysteine
